Organism: Escherichia coli K-12 MG1655
Source: ECMDB

Proteins:
2,3-dihydro-2,3-dihydroxybenzoate dehydrogenase (entA, b0596, P15047); 4'-phosphopantetheinyl transferase entD (entD, b0583, P19925); Biopolymer transport protein exbB (exbB, b3006, P0ABU7); Biopolymer transport protein exbD (exbD, b3005, P0ABV2); Enterobactin exporter entS (entS, b0591, P24077); Enterobactin synthase component E (entE, b0594, P10378); Enterobactin synthase component F (entF, b0586, P11454); Enterochelin esterase (fes, b0585, P13039); Ferric enterobactin transport ATP-binding protein fepC (fepC, b0588, P23878); Ferric enterobactin transport system permease protein fepD (fepD, b0590, P23876); Ferric enterobactin transport system permease protein fepG (fepG, b0589, P23877); Ferrienterobactin receptor (fepA, b0584, P05825); Ferrienterobactin-binding periplasmic protein (fepB, b0592, P0AEL6); Isochorismatase (entB, b0595, P0ADI4); Isochorismate synthase entC (entC, b0593, P0AEJ2); Menaquinone-specific isochorismate synthase (menF, b2265, P38051); Outer membrane protein tolC (tolC, b3035, P02930); Protein tonB (tonB, b1252, P02929); Serine/threonine transporter sstT (sstT, Z4442, P0AGE5)

Metabolites:
(2,3-Dihydroxybenzoyl)adenylic acid; (2S,3S)-2,3-Dihydro-2,3-dihydroxybenzoate; 2,3-Dihydro-2,3-dihydroxybenzoic acid; 2,3-Dihydroxybenzoic acid; 2,3-Dihydroxybenzoylserine; 2-Pyrocatechuic acid; ADP; Adenosine monophosphate; Adenosine triphosphate; Chorismate; Fe3+; Ferric enterobactin; Hydrogen ion; Iron; Isochorismate; L-Serine; NAD; NADH; Pyrophosphate; Pyruvic acid; Sodium; Water

Reactions of these enzymes among the pathway's metabolites:
1. Adenosine triphosphate + 2,3-Dihydroxybenzoic acid => Pyrophosphate + (2,3-Dihydroxybenzoyl)adenylic acid; enzyme: 4'-phosphopantetheinyl transferase entD (entD), Enterobactin synthase component E (entE), Enterobactin synthase component F (entF), Isochorismatase (entB)
2. Ferric enterobactin + 3 Water => 3 2,3-Dihydroxybenzoylserine + Fe3+ + 3 Hydrogen Ion; enzyme: Enterochelin esterase (fes)
3. Chorismate => Isochorismate (PMID 22102590); enzyme: Isochorismate synthase entC (entC)

Pathway: Biosynthesis of siderophore group nonribosomal peptides (PW000760, ec01053)